Crotalid Venoms
Rattus norvegicus, Comparative Toxicogenomics Database, MeSH D003435

Crotalid Venoms results in increased activity of protein:
- Cat (PMID 21671311)

Effects on cell and tissue processes:
- Crotalid Venoms results in decreased heart contraction, in Myocytes, Cardiac, Cells, Cultured (PMID 33238178)
- Crotalid Venoms affects mitochondrion organization, in Myocardium (PMID 33238178)
- Crotalid Venoms affects regulation of blood pressure, in Cardiovascular System (PMID 33238178)
- Crotalid Venoms affects regulation of heart rate, in Cardiovascular System (PMID 33238178)
- 1H-(1,2,4)oxadiazolo(4,3-a)quinoxalin-1-one inhibits the reaction [Crotalid Venoms affects regulation of muscle contraction], in Heart Atria (PMID 33238178)
- 2-phenyl-4,4,5,5-tetramethylimidazoline-1-oxyl-3-oxide inhibits the reaction [Crotalid Venoms affects regulation of muscle contraction], in Heart Atria (PMID 33238178)
- Crotalid Venoms affects regulation of muscle contraction, in Heart Atria (PMID 33238178)
- Crotalid Venoms inhibits the reaction [Epinephrine affects regulation of muscle contraction], in Heart Atria (PMID 33238178)
- Crotalid Venoms promotes the reaction [Propranolol affects regulation of muscle contraction], in Heart Atria (PMID 33238178)
- KT 5823 inhibits the reaction [Crotalid Venoms affects regulation of muscle contraction], in Heart Atria (PMID 33238178)
- NG-Nitroarginine Methyl Ester inhibits the reaction [Crotalid Venoms affects regulation of muscle contraction], in Heart Atria (PMID 33238178)
- Crotalid Venoms affects sarcomere organization, in Myocardium (PMID 33238178)
